MNXR154325: Acyl-CoA: diacylglycerol acyltransferase (16:0/16:0/18:2(9Z,12Z))

Reaction: Triacylglycerol (16:0/16:0/18:2(9Z,12Z)) (MNXM1094174) + CoA (MNXM727276) = 1,2-dihexadecanoyl-sn-glycerol (MNXM3132) + (9Z,12Z)-octadecadienoyl-CoA (MNXM735506)
Not balanced or not checked.

The same reaction in each source database:
- BiGG ACOADAGAT_PALM_PALM_LNA_c (Acyl-CoA: diacylglycerol acyltransferase (16:0/16:0/18:2(9Z,12Z))): Coenzyme A + Triacylglycerol (16:0/16:0/18:2(9Z,12Z)) = 1,2-Diacyl-sn-glycerol (dihexadecanoyl, n-C16:0) + Linoleic coenzyme A
